fynb (ZFIN:ZDB-GENE-050706-89)
GO-CAM causal activity model. Organism: Danio rerio.

Annotated activities:
- fynb acts causally upstream of or within fin regeneration [mutant phenotype: PMID 23045550]
- fynb acts causally upstream of or within regulation of protein kinase activity [genetic interaction: PMID 17611617]
- fynb acts causally upstream of or within convergent extension involved in gastrulation [genetic interaction: PMID 15815683]